Relations of Homo sapiens SRSF11 in Comparative Toxicogenomics Database, through Pathway Commons
Pathway Commons computed the links between genes from records about chemicals. Many just mean that two genes share a chemical or a treatment in the cited papers.

SRSF11 has its expression controlled by INS [PMID 28628672]; NOG [PMID 27188386]; PIK3CA [PMID 20453058].
SRSF11 has its state changed by OGA.
SRSF11 is affected by (-)-demecolcine [PMID 23649840]; 2,2',4,4'-Tetrabromodiphenyl ether [PMID 31675489]; 2,4,6-tribromophenol [PMID 31675489]; 3,3',5,5'-tetrabromobisphenol A [PMID 31675489]; 3-isobutyl-1-methyl-7H-xanthine [PMID 28628672]; 4,4'-sulfonyldiphenol [PMID 28628672]; 5-fluorouracil [PMID 15331170]; Arsenic [PMID 25304211]; FR900359 [PMID 37730182]; N(alpha)-methyl-L-tryptophan [PMID 31054353]; Selenium [PMID 19244175]; Vitamin E [PMID 19244175]; all-trans-retinoic acid [PMID 21934132]; aristolochic acid A [PMID 33212167]; auramine O [PMID 28722353]; bisphenol A [PMID 22576693, 28628672, 29275510, 31675489, 32156529, 33221593 and 2 more]; bisphenol F [PMID 28628672]; caffeine [PMID 35688186]; cinnamaldehyde [PMID 19524605]; coumarin [PMID 35688186]; decabromodiphenyl ether [PMID 31675489]; dexamethasone [PMID 28628672]; diethylstilbestrol [PMID 36621641]; dimethylarsinous acid [PMID 23487506]; dorsomorphin [PMID 27188386].
SRSF11 is affected by doxorubicin [PMID 29803840]; enzyme inhibitor [PMID 23301498]; ethyl methanesulfonate [PMID 23649840]; formaldehyde [PMID 22723965, 23649840]; graphene oxide [PMID 33219560]; hydrogen peroxide [PMID 21179406]; indometacin [PMID 28628672]; ivermectin [PMID 32959892]; menadione [PMID 20044591]; methyl methanesulfonate [PMID 23649840]; methylparaben [PMID 31745603]; mono(2-ethyl-5-oxohexyl) phthalate [PMID 34478338]; paracetamol [PMID 26690555]; perfluorooctane-1-sulfonic acid [PMID 27153767, 37528559]; pinosylvin [PMID 23333577]; ribonucleotide; silicon dioxide [PMID 25351596, 34973136]; valproic acid [PMID 23179753, 26272509, 27188386]; zoledronic acid [PMID 20977926].